CLPTM1L: innate immunity interactions
Curated in InnateDB. Organism: Homo sapiens.

- Complex of 22 interactors (physical association). anti tag coimmunoprecipitation, epithelial cell, embryonic kidney cell line, PMID 21903422
- Complex of 28 interactors (physical association). anti tag coimmunoprecipitation, epithelial cell, embryonic kidney cell line, PMID 21903422